The CycD/Cdk4–mRpL12–Hph pathway
The Drosophila mitochondrial ribosomal protein mRpL12 is required for Cyclin D/Cdk4-driven growth. Christian Frei, et al. EMBO J. 2005 Feb 9;24(3):623-634. PMC548645, F7

Model for the CycD/Cdk4–mRpL12–Hph pathway. mRpL12 and Hph are required for CycD/Cdk4-stimulated growth, but not proliferation, suggesting that they function downstream of CycD/Cdk4. CycD/Cdk4 has a dual function: post-transcriptional regulation of Hph protein levels (), and induction of mitochondrial activity, which is dependent on mRpL12. Furthermore, Hph activity depends on mRpL12, hence may be regulated in response to mitochondrial activity. Hph hydroxylation activity is required for stimulation of growth and inhibition of the transcription factor Hif-1α/Sima, which is essential for the cellular response to hypoxia.

Candidate Drosophila melanogaster genes, from OCR of the figure and alias matching: CycD, Cdk4, mRpL12, Hph
